Regulated operon: yhfN
Species: Bacillus subtilis 168
Database: DBTBS 4.1

Genes
Genes Synonyms Direction Genome position Function COG ID
yhfN yzoA + 1103104..1104384 COG0501O

Operon evidence: upstream and downstream genes are on the opposite strand
Reference: Genbank Y14083

Promoters

No Data

Terminator

Terminator sequence Absolute position Position from stop codon Free energy [kcal/mol] Downstream of
AAAAAGAAGCAGGTATGGAGGAACCTGCTTCTTTTTACTATTATTG
     >>>>>>>>>        <<<<<<<<<
1104388..1104413
4..29
-15.8
yhfN
